Possible Homo sapiens genes, matched automatically to the figure's text: GDNF, NGF, GFRA1, GFRA3, RET

Caption: Both families of neurotrophic factors employ a two-receptor complex to produce specific growth factor effects. For the neurotrophin family, p75 can bind all four ligands, but maximal activity is obtained only the ligand binds both p75 and its specific trk receptor. Similarly, GFLs bind both a specific GPI-linked GFRα receptor and ret. But unlike the neurotrophin receptor complex, the GFRs are not thought to initiate any signaling independent of ret (whereas p75 can signal via the ceramide pathway).
Paper: Postnatal Roles of GDNF Family Members in Nociceptors Plasticity. Sacha A. Malin, et al. Sheng Li Xue Bao. ;60(5):571-578. PMC2677061, F1
Pathway figure: Postnatal Roles of GDNF Family Members in Nociceptors Plasticity.
